Transient Receptor Potential Channels in the Epithelial-to-Mesenchymal Transition
Transient Receptor Potential Channels in the Epithelial-to-Mesenchymal Transition. Charlotte Van den Eynde, et al. Int J Mol Sci. 2021 Aug;22(15):8188. PMC8348042, F2

TRP channel signaling in EMT: (1) Membrane stretching caused by extracellular stimuli or cytoskeletal alterations induces TRP channel activation and promotes SOX4/SNAI2 and/or YAP/TAZ signaling. (2) TGFB and GF bind to their respective receptors and induce EMT, thereby upregulating TRP channel expression. (3) Entry of Na+ via TRPM4 promotes p53, thereby preventing EMT induction via inhibiting AKT signaling. Alternatively, calmodulin (CaM) activation via TRPM4 activity leads to β-catenin/HIF-1α stabilization and EMT induction. (4) ROS-induced TRP channel activation promotes PI3K/AKT pathway signaling, promoting EMT induction. (5) Other TRP channels promoting EMT via the PI3K/AKT pathway are TRPM7, TRPM8, TRPV2, TRPC5 and TRPC6. (6) Activation of PKC and AKT via TRP channel mediated Ca2+ entry (7) Activation of the Ras/Raf/ERK pathway via TRP channel signaling promotes EMT induction.

Possible Homo sapiens genes, matched automatically to the figure's text: TRPM7, TRPM4, TRPC1, TRPC3, TRPV4, TRPM2, SOX4, SNAI2, CTNNB1, TRPM8, TRPV2, TRPC6, TRPC5, EGF, HGF
